cyanate degradation

Source: MetaCyc pathway diagram

Processes:
1. CO2 + H2O <=> H+ + hydrogencarbonate
   catalysed by: β-carbonic anhydrase; Cab; carbonate dehydratase [chloroplast]; CynT (needs or is activated by Zn2+) (inhibited by cyanate, acetazolamide); CA-I [extracellular region]
2. cyanate + hydrogencarbonate + H+ => carbamate + CO2
   catalysed by: CynS (inhibited by bromide, nitrate, hydrogencarbonate, oxalate, acetate, cyanate, azide, nitrite, chloride, formate); cyanase
3. 2 H+ + carbamate => CO2 + ammonium

Identifier: CYANCAT-PWY
